Reduction, Ca and HCO3 transport to shell gland leads to Reduction, Eggshell thickness
Key event relationship 59, AOP-Wiki
Upstream event: Reduction, Ca and HCO3 transport to shell gland
Downstream event: Reduction, Eggshell thickness

Part of:
- Cyclooxygenase inhibition leading reproductive failure (AOP 28)